# SAGA-associated factor 11
KEGG ortholog K11363
Symbol: ATXN7L, SGF11

## Diseases
* Harel-Tora neurodevelopmental syndrome (H02995)

## Functional classification
* KEGG Orthology (KO) > Brite Hierarchies > Protein families: genetic information processing > Transcription machinery
* KEGG Orthology (KO) > Brite Hierarchies > Protein families: genetic information processing > Chromosome and associated proteins
* Transcription machinery > Eukaryotic type > RNA polymerase II system > Coactivators > SAGA/TFTC/STAGA complex
* Chromosome and associated proteins > Eukaryotic type > Histone modification proteins > HAT complexes > SAGA complex
* Chromosome and associated proteins > Eukaryotic type > Histone modification proteins > HAT complexes > SLIK complex

## Genes in model organisms
* Homo sapiens (human): ATXN7L3
* Mus musculus (house mouse): Atxn7l3
* Drosophila melanogaster (fruit fly): Sgf11
* Saccharomyces cerevisiae (budding yeast): SGF11
* Arabidopsis thaliana (thale cress): AT5G58575
* Rattus norvegicus (rat): Atxn7l3
* Danio rerio (zebrafish): atxn7l3a, atxn7l3b
* Schizosaccharomyces pombe (fission yeast): sgf11
* Oryza sativa japonica (Japanese rice): 4338504

## References
* Zhao Y et al. A TFTC/STAGA module mediates histone H2A and H2B deubiquitination, coactivates nuclear receptors, and counteracts heterochromatin silencing. Mol Cell 29:92-101 (2008) doi:10.1016/j.molcel.2007.12.011
